Organism: Homo sapiens

Ligands in cell-cell communication lists:
1. VWF (von Willebrand factor): listed by NicheNet v2

Receptor: ADAMTS13
Protein name: A disintegrin and metalloproteinase with thrombospondin motifs 13